EC 3.3.2.12: oxepin-CoA hydrolase (BRENDA)
Reaction: 2-oxepin-2(3H)-ylideneacetyl-CoA + H2O = 3-oxo-5,6-dehydrosuberyl-CoA semialdehyde
Class: Hydrolases > Acting on ether bonds > Ether hydrolases
Synonyms: ECH-Aa, MaoC, oxepin-CoA hydrolase/3-oxo-5,6-dehydrosuberyl-CoA semialdehyde dehydrogenase (NADP+), paaZ, PaaZ-ECH
BRENDA pathways: lipid metabolism; phenylacetate degradation (aerobic)
MetaCyc pathways: phenylacetate degradation I (aerobic)

Protein:
- Escherichia coli, Escherichia coli W14 [Park 2003, Ferrandez 1998, Teufel 2011, Teufel 2010]
- paaZ (P77455); Escherichia coli [Ismail 2003]
- paaZ (P77455) (paaZ (P77455): bifunctional protein, catalyzing the reactions of 2-oxepin-2(3H)-ylideneacetyl-CoA hydrolase, EC 3.3.2.12, and 3-oxo-5,6-dehydrosuberyl-CoA semialdehyde dehydrogenase, EC 1.17.1.7); Escherichia coli [Ferrandez 1998]

Substrates and products:
- bifunctional protein, catalyzing the reactions of 2-oxepin-2(3H)-ylideneacetyl-CoA hydrolase, EC 3.3.2.12, and 3-oxo-5,6-dehydrosuberyl-CoA semialdehyde dehydrogenase, EC 1.17.1.7; Escherichia coli [Ferrandez 1998]
- enzyme additionally shows enoyl-CoA hydratase activity involved in supplying (R)-3-hydroxyacyl-CoA from the beta-oxidation pathway to polyhydroxyalkanoate biosynthetic pathway in the fadB mutant Escherichia coli strain; Escherichia coli [Park 2003]
- the bifunctional protein also use 3-oxo-5,6-dehydrosuberyl-CoA semialdehyde and NADP+ as substrate yielding 3-oxo-5,6-dehydrosuberyl-CoA as main product; Escherichia coli [Teufel 2010]
- the bifunctional protein also use 3-oxo-5,6-dehydrosuberyl-CoA semialdehyde and NADP+ as substrate yielding 3-oxo-5,6-dehydrosuberyl-CoA as main product. The PaaZ-ECH domain acts as (R)-specific hydratase and shows no activity with (S)-3-hydroxybutyryl-CoA; Escherichia coli [Teufel 2011]
- 2-oxepin-2(3H)-ylideneacetyl-CoA + H2O -> 3-oxo-5,6-dehydrosuberyl-CoA semialdehyde; Escherichia coli [Ferrandez 1998]
- 2-oxepin-2(3H)-ylideneacetyl-CoA + H2O -> 3-oxo-5,6-dehydrosuberyl-CoA semialdehyde (addition of purified PaaZ enzyme to enzymatically produced epoxide and oxepin in the presence of PaaG protein leads to a complete NADP+-dependent conversion of epoxide and oxepin into 3-oxo-5,6-dehydrosuberyl-CoA. PaaZ functions as an oxepin-CoA hydrolase/3-oxo-5,6-dehydrosuberyl-CoA semialdehyde dehydrogenase catalyzing the two-step conversion of the oxepin-CoA via the open-chain aldehyde intermediate to 3-oxo-5,6-dehydrosuberyl-CoA); Escherichia coli [Teufel 2010]
- crotonyl-CoA + H2O -> (R)-3-hydroxybutyryl-CoA (the enzyme shows 1% activity with crotonyl-CoA compared to oxepin-CoA); Escherichia coli [Teufel 2011]
- oxepin-CoA + H2O -> 3-oxo-5,6-dehydrosuberyl-CoA semialdehyde; Escherichia coli [Teufel 2010]
- oxepin-CoA + H2O -> 3-oxo-5,6-dehydrosuberyl-CoA semialdehyde (100% activity; product: main product); Escherichia coli [Teufel 2011]

KM:
- 0.011 mM for oxepin-CoA (pH and temperature not specified in the publication); Escherichia coli [Teufel 2011]

kcat:
- 39 s-1 for oxepin-CoA (pH and temperature not specified in the publication); Escherichia coli [Teufel 2011]

Specific activity:
- 0.02 µmol/min/mg (pH not specified in the publication, temperature not specified in the publication); Escherichia coli [Teufel 2010]

Function:
- malfunction (Eschericha coli K12 mutants with a deletion of the paaZ gene are unable to grow with phenylacetate as carbon source. The paaZ mutant converts phenylacetate into ortho-hydroxyphenylacetate); Escherichia coli [Ismail 2003]
- malfunction (disruption of the paaZ gene causes a blockade of the phenylacetate catabolic pathway); Escherichia coli [Ferrandez 1998]
- metabolism (the paaZ gene product is responsible of the third enzymatic step in the aerobic catabolism of phenylacetate in Escherichia coli); Escherichia coli [Ferrandez 1998]
- physiological function (a fadB maoC double-mutant strain, lacking fatty acid oxidation complex protein FadB and the enzyme, accumulates 43% less amount of medium-chain-length polyhydroxyalkanoates from fatty acid compared with the fadB mutant); Escherichia coli [Park 2003]
- physiological function (enzyme is part of the catabolic pathway of phenylacetate. Intermediates are processed as CoA thioesters, and the aromatic ring of phenylacetyl-CoA becomes activated to a ring 1,2-epoxide by a distinct multicomponent oxygenase. The reactive nonaromatic epoxide is isomerized to a seven-member O-heterocyclic enol ether, an oxepin. This isomerization is followed by hydrolytic ring cleavage and beta-oxidation steps, leading to acetyl-CoA and succinyl-CoA); Escherichia coli [Teufel 2010]
- physiological function (mutants with a deletion of the paaF, paaG, paaH, paaJ or paaZ gene are unable to grow with phenylacetate as carbon source. The paaG and paaZ mutants convert phenylacetate into ortho-hydroxyphenylacetate. Results suggest a catabolic pathway via CoA thioesters. Phenylacetyl-CoA is attacked by a ring-oxygenase/reductase, PaaABCDE proteins, generating a hydroxylated and reduced derivative of phenylacetyl-CoA, which is not re-oxidized to a dihydroxylated aromatic intermediate but is further metabolized in a complex reaction sequence comprising enoyl-CoA isomerization/hydration, nonoxygenolytic ring opening, and dehydrogenation catalyzed by the PaaG and PaaZ proteins. The subsequent beta-oxidation-type degradation of the resulting CoA dicarboxylate via beta-ketoadipyl-CoA to succinyl-CoA and acetyl-CoA appears to be catalyzed by the PaaJ, PaaF and PaaH proteins); Escherichia coli [Ismail 2003]
- physiological function (the paaZ gene product is responsible of the third enzymatic step in the aerobic catabolism of phenylacetic acid); Escherichia coli [Ferrandez 1998]

Subunits:
- x * 73045, calculated from amino acid sequence; Escherichia coli [Ferrandez 1998]

Molecular weight:
- 73045 Da (x * 73045, calculated from amino acid sequence); Escherichia coli [Ferrandez 1998]

pH optimum:
- 8; Escherichia coli [Teufel 2011]

Cloning:
- expressed in Escherichia coli DH5alpha cells; Escherichia coli [Teufel 2011]

Purification:
- amylose resin column chromatography; Escherichia coli [Teufel 2011]
- Ni2+-affinity column chromatography or amylose resin column chromatography; Escherichia coli [Teufel 2010]

Names used:
- ECH-Aa; Escherichia coli [Teufel 2011]
- MaoC; Escherichia coli [Park 2003]
- oxepin-CoA hydrolase/3-oxo-5,6-dehydrosuberyl-CoA semialdehyde dehydrogenase (NADP+) (bifunctional fusion proteom); Escherichia coli [Teufel 2011]
- oxepin-CoA hydrolase/3-oxo-5,6-dehydrosuberyl-CoA semialdehyde dehydrogenase (NADP+) (bifunctional protein); Escherichia coli [Teufel 2010]
- paaZ; Escherichia coli [Ismail 2003, Ferrandez 1998, Teufel 2011, Teufel 2010]
- PaaZ-ECH (domain showing oxepin-CoA hydrolase activity); Escherichia coli [Teufel 2011]

References:
[Park 2003] Park, S.J.; Lee, S.Y. Identification and characterization of a new enoyl coenzyme A hydratase involved in biosynthesis of medium-chain-length polyhydroxyalkanoates in recombinant Escherichia coli (2003), J. Bacteriol., 185, 5391-5397.
[Ismail 2003] Ismail, W.; El-Said Mohamed, M.; Wanner, B.; Datsenko, K.; Eisenreich, W.; Rohdich, F.; Bacher, A.; Fuchs, G. Functional genomics by NMR spectroscopy: Phenylacetate catabolism in Escherichia coli (2003), Eur. J. Biochem., 270, 3047-3054.
[Ferrandez 1998] Ferrandez, A.; Minambres, B.; Garcia, B.; Olivera, E.; Luengo, J.; Garcia, J.; Diaz, E. Catabolism of phenylacetic acid in Escherichia coli: Characterization of a new aerobic hybrid pathway (1998), J. Biol. Chem., 273, 25974-25986.
[Teufel 2011] Teufel, R.; Gantert, C.; Voss, M.; Eisenreich, W.; Haehnel, W.; Fuchs, G. Studies on the mechanism of ring hydrolysis in phenylacetate degradation: A metabolic branching point (2011), J. Biol. Chem., 286, 11021-11034.
[Teufel 2010] Teufel, R.; Mascaraque, V.; Ismail, W.; Voss, M.; Perera, J.; Eisenreich, W.; Haehnel, W.; Fuchs, G. Bacterial phenylalanine and phenylacetate catabolic pathway revealed (2010), Proc. Natl. Acad. Sci. USA, 107, 14390-14395.